Activation of specific nuclear receptors, PPAR-gamma activation leads to Increased, secretion of local growth factors
Key event relationship 1072, AOP-Wiki
Upstream event: Activation of specific nuclear receptors, PPAR-gamma activation
Downstream event: Increased, secretion of local growth factors

Part of:
- PPARgamma activation leading to sarcomas in rats, mice, and hamsters (AOP 163)